A KEGG reference pathway (all organisms)

Interactions and regulation:
* iscS activates TST.
* TST activates MOCS3.
* CTU1 activates CTU2.
* iscS activates MOCS3.
* URM1 activates MOCS3 and AHP1.
* iscS activates tusA.
* tusA activates tusD.
* tusD activates tusC and tusE.
* tusE activates mnmA by binding.
* moaD/moaX binds moeB/moeZR.
* moaD/moaX activates MOCS2B/moaX.
* ynjE is linked to iscS (relation type not given).
* iscS activates moeB/moeZR.
* MOCS2B binds MOCS3 and MOCS2A.
* tusB activates tusC.
* iscS activates thiI.
* thiI binds thiF.
* thiS activates thiF.

Orthologs on the map:
* tRNA-uridine 2-sulfurtransferase (mnmA, trmU, K00566) [EC 2.8.1.13]: human TRMU; E. coli mnmA
* thiosulfate/3-mercaptopyruvate sulfurtransferase (TST, MPST, K01011) [EC 2.8.1.1, 2.8.1.2]: human MPST, TST; budding yeast TUM1; E. coli sseA
* sulfur carrier protein ThiS adenylyltransferase (thiF, K03148) [EC 2.7.7.73]: E. coli thiF
* tRNA uracil 4-sulfurtransferase (thiI, K03151) [EC 2.8.1.4]: E. coli thiI
* sulfur carrier protein (thiS, K03154): E. coli thiS
* molybdopterin synthase catalytic subunit (MOCS2B, moaE, K03635) [EC 2.8.1.12]: human MOCS2; E. coli moaE
* sulfur-carrier protein (moaD, cysO, K03636): E. coli moaD
* cyclic pyranopterin monophosphate synthase (moaC, CNX3, K03637) [EC 4.6.1.17]: E. coli moaC
* molybdopterin adenylyltransferase (moaB, K03638) [EC 2.7.7.75]: E. coli moaB
* GTP 3',8-cyclase (moaA, CNX2, K03639) [EC 4.1.99.22]: human MOCS1; E. coli moaA
* molybdopterin adenylyltransferase (mogA, K03831) [EC 2.7.7.75]: E. coli mog
* tRNA 2-thiouridine synthesizing protein A (tusA, sirA, K04085) [EC 2.8.1.-]: E. coli tusA
* cysteine desulfurase (iscS, NFS1, K04487) [EC 2.8.1.7]: human NFS1; budding yeast NFS1; E. coli iscS
* tRNA 2-thiouridine synthesizing protein D (tusD, dsrE, K07235) [EC 2.8.1.-]: E. coli tusD
* tRNA 2-thiouridine synthesizing protein C (tusC, dsrF, K07236): E. coli tusC
* tRNA 2-thiouridine synthesizing protein B (tusB, dsrH, K07237): E. coli tusB
* tRNA 2-thiouridine synthesizing protein E (tusE, dsrC, K11179) [EC 2.8.1.-]: E. coli tusE
* adenylyltransferase and sulfurtransferase (MOCS3, UBA4, K11996) [EC 2.7.7.80, 2.8.1.11]: human MOCS3; budding yeast UBA4
* ubiquitin related modifier 1 (URM1, K12161): human URM1; budding yeast URM1
* cytoplasmic tRNA 2-thiolation protein 1 (CTU1, NCS6, K14168) [EC 2.7.7.-]: human CTU1; budding yeast NCS6
* cytoplasmic tRNA 2-thiolation protein 2 (CTU2, NCS2, K14169): human CTU2; budding yeast NCS2
* alkyl hydroperoxide reductase 1 (AHP1, K14171) [EC 1.11.1.24]: budding yeast AHP1
* molybdopterin synthase sulfurtransferase (ynjE, K21028) [EC 2.8.1.11]: E. coli ynjE
* molybdopterin-synthase adenylyltransferase (moeB, K21029) [EC 2.7.7.80]: E. coli moeB
* [CysO sulfur-carrier protein]-S-L-cysteine hydrolase (mec, K21140) [EC 3.13.1.6]
* MoaE-MoaD fusion protein (moaX, K21142) [EC 2.8.1.12]
* sulfur-carrier protein adenylyltransferase/sulfurtransferase (moeZR, moeBR, K21147) [EC 2.7.7.80, 2.7.7.-, 2.8.1.11, 2.8.1.-]
* [CysO sulfur-carrier protein]-thiocarboxylate-dependent cysteine synthase (cysM, K21148) [EC 2.5.1.113]
* molybdopterin synthase sulfur carrier subunit (MOCS2A, CNXG, K21232)

Compounds:
* S-Adenosyl-L-methionine (C00019)
* L-Alanine (C00041)
* GTP (C00044)
* L-Cysteine (C00097)
* Thiamine (C00378)
* tRNA uridine (C00868)
* O-Acetyl-L-serine (C00979)
* Molybdopterin (C05924)
* tRNA containing 2-thiouridine (C17322)
* Molybdoenzyme molybdenum cofactor (C18237)
* Precursor Z (C18239)

This pathway is Sulfur relay system.
KEGG reference pathway map04122
Class: Genetic Information Processing > Folding, sorting and degradation

Ubiquitin and ubiquitin-like proteins (Ubls) are signalling messengers that control many cellular functions, such as cell proliferation, apoptosis, and DNA repair. It is suggested that Ub-protein modification evolved from prokaryotic sulfurtransfer systems. Molybdenum cofactor (Moco) and thiamin are sulfur-containing cofactors whose biosynthesis includes a key sulfur transfer step that uses unique sulfur carrier proteins, MoaD and ThiS. Ubiquitin, MoaD, and ThiS are all structurally related proteins whose C-termini are activated through adenylation by homologous E1-like enzymes. s2T biosynthesis may share similar chemistry with Moco and thiamin synthesis. In Saccharomyces cerevisiae, Urm1 and Uba4 function as part of a ubl protein conjugation system, though they have sequence homology to bacterial sulfur-transfer enzymes and the ability to function in sulfur transfer.

Related pathways:
* Cysteine and methionine metabolism (map00270)
* Thiamine metabolism (map00730)
* Folate biosynthesis (map00790)
* Ubiquitin mediated proteolysis (map04120)

References:
* Noma A et al. Mechanistic characterization of the sulfur-relay system for eukaryotic 2-thiouridine biogenesis at tRNA wobble positions. Nucleic Acids Res 37:1335-52 (2009) doi:10.1093/nar/gkn1023
* Iyer LM et al. The prokaryotic antecedents of the ubiquitin-signaling system and the early evolution of ubiquitin-like beta-grasp domains. Genome Biol 7:R60 (2006) doi:10.1186/gb-2006-7-7-r60
* Schwarz G et al. Molybdenum cofactors, enzymes and pathways. Nature 460:839-47 (2009) doi:10.1038/nature08302
* PubMed ids linked to this entry: 16859499, 19151091, 19675644
